Pathway figure: Endogenously produced hydrogen sulfide supports tumor cell growth and proliferation
Paper: Endogenously produced hydrogen sulfide supports tumor cell growth and proliferation. Csaba Szabo, et al. Cell Cycle. 2013 Sep 15;12(18):2915-2916. PMC3875657, F1
Candidate Homo sapiens genes, from OCR of the figure and alias matching: PIK3CD, PIK3CG, CBS, PIK3R3, PIK3CA, PIK3R6, PIK3CB, PIK3R4, PIK3R5

Caption: Figure 1. Stimulation of colorectal cancer cell growth, proliferation, migration, and peritumor angiogenesis and blood flow by the CBS/H2S axis. CBS utilizes l-cysteine and L-homocysteine to produce H2S in colorectal cancer cells. H2S acts as a mitochondrial electron donor, thereby stimulating oxidative phosphorylation. In addition H2S stimulates glycolysis via activation of GAPDH, most likely via its post-translational modification (sulfhydration). These responses facilitate ATP production, which is essential for growth, proliferation, and cell movement. Moreover, CBS-derived H2S may act an endogenous activator of the PI3K pathway, a classical pro-growth signaling pathway. Tumor-derived H2S may also diffuse out of the tumor tissue, thereby reaching peritumoral and intratumoral vascular tissue, where it increases the supply of the tumor cell with blood and nutritients via stimulation of neovessel formation (tumor angiogenesis) as well as by acting as a local vasodilator hormone.
